Pathway figure: Yeast vacuoles as an example of an acidocalcisome-like organelle
Paper: Phosphate Homeostasis − A Vital Metabolic Equilibrium Maintained Through the INPHORS Signaling Pathway. Sisley Austin, et al. Front Microbiol. 2020;11:1367. PMC7381174, F1
Automatic matches of the figure's words to Homo sapiens gene names (unchecked): TYR, WDTC1, AKR1B10, FTH1, BRD2, MUC7, VCX

Caption: Yeast vacuoles as an example of an acidocalcisome-like organelle. The polyphosphate polymerase VTC transfers inorganic phosphate (Pi) into vacuoles by converting it into polyphosphate (polyP) and translocating it across the membrane. Here, the lumenal polyphosphatases can convert polyP back into Pi, which can be re-exported into the cytosol through Pho91. Apart from polyP, yeast vacuoles actively accumulate many other compounds that are typical of acidocalcisomes, such as Ca2+, Mn2+, Zn2+, and basic amino acids. Examples of the involved transporters are shown in the illustration.
